FGF2: innate immunity interactions
Curated in InnateDB. Organism: Homo sapiens.

- A2M interacts with FGF2 (physical association). comigration in non denaturing gel electrophoresis, PMID 9780213
- FGF2 interacts with HOXA10 (transcriptional regulation; FGF2 dna). chromatin immunoprecipitation assay, monocyte, histiocytic lymphoma cell, PMID 22493287
- FGF2 interacts with PTX3 (physical association). solid phase assay, PMID 20363749
- FGF2 physically interacts with PTX3 (physical interaction). competition binding, PMID 16020751; solid phase assay, PMID 16769728